Automatic matches of the figure's words to Homo sapiens gene names (unchecked): MB, BAX, MTOR

Caption: MB induces neuroprotection in neurons following cerebral ischemia through both the apoptotic p53-Bcl-2-Bax signaling pathway and autophagic p53-AMPK-TSC2-mTOR signaling pathway. The arrows show the effect of MB on these pathways.
Paper: The Effects of Methylene Blue on Autophagy and Apoptosis in MRI-Defined Normal Tissue, Ischemic Penumbra and Ischemic Core. Zhao Jiang, et al. PLoS One. 2015;10(6):e0131929. PMC4488003, F6
Pathway figure: The Effects of Methylene Blue on Autophagy and Apoptosis in MRI-Defined Normal Tissue, Ischemic Penumbra and Ischemic Core
